18(R)-hydroxyeicosapentaenoic acid
Mus musculus, Comparative Toxicogenomics Database, MeSH C561691

Interactions in context:
- 18(R)-hydroxyeicosapentaenoic acid inhibits the reaction [[[Dietary Fats co-treated with Cholesterol, Dietary] results in increased susceptibility to Silver Compounds] which results in decreased expression of ALOX5 mRNA] (PMID 34601004)
- 18(R)-hydroxyeicosapentaenoic acid inhibits the reaction [[Dietary Fats co-treated with Cholesterol, Dietary] promotes the reaction [Silver Compounds results in increased expression of CCL2 mRNA]] (PMID 34601004)
- 18(R)-hydroxyeicosapentaenoic acid inhibits the reaction [[Dietary Fats co-treated with Cholesterol, Dietary] promotes the reaction [Silver Compounds results in increased expression of CCL2 protein]] (PMID 34601004)
- 18(R)-hydroxyeicosapentaenoic acid inhibits the reaction [Silver Compounds results in increased expression of CCL2 protein] (PMID 34601004)
- 18(R)-hydroxyeicosapentaenoic acid inhibits the reaction [[Silver Compounds results in increased susceptibility to [Dietary Fats co-treated with Cholesterol, Dietary]] which results in increased expression of CCL2 mRNA] (PMID 34601004)
- 18(R)-hydroxyeicosapentaenoic acid inhibits the reaction [[Silver Compounds results in increased susceptibility to [Dietary Fats co-treated with Cholesterol, Dietary]] which results in increased expression of CCL2 protein] (PMID 34601004)
- [Silver Compounds results in increased susceptibility to 18(R)-hydroxyeicosapentaenoic acid] which results in increased expression of CCL2 mRNA (PMID 34601004)
- 18(R)-hydroxyeicosapentaenoic acid inhibits the reaction [[Dietary Fats co-treated with Cholesterol, Dietary] promotes the reaction [Silver Compounds results in increased expression of CXCL2 mRNA]] (PMID 34601004)
- 18(R)-hydroxyeicosapentaenoic acid inhibits the reaction [Silver Compounds results in increased expression of CXCL2 mRNA] (PMID 34601004)
- 18(R)-hydroxyeicosapentaenoic acid inhibits the reaction [Silver Compounds results in increased expression of CXCL2 protein] (PMID 34601004)
- 18(R)-hydroxyeicosapentaenoic acid inhibits the reaction [[Silver Compounds results in increased susceptibility to [Dietary Fats co-treated with Cholesterol, Dietary]] which results in increased expression of CXCL2 mRNA] (PMID 34601004)
- [Silver Compounds results in increased susceptibility to 18(R)-hydroxyeicosapentaenoic acid] which results in increased expression of CXCL2 mRNA (PMID 34601004)
- 18(R)-hydroxyeicosapentaenoic acid inhibits the reaction [[Dietary Fats co-treated with Cholesterol, Dietary] promotes the reaction [Silver Compounds results in increased expression of IL6 mRNA]] (PMID 34601004)
- 18(R)-hydroxyeicosapentaenoic acid inhibits the reaction [[Dietary Fats co-treated with Cholesterol, Dietary] promotes the reaction [Silver Compounds results in increased expression of IL6 protein]] (PMID 34601004)
- 18(R)-hydroxyeicosapentaenoic acid inhibits the reaction [Silver Compounds results in increased expression of IL6 mRNA] (PMID 34601004)
- 18(R)-hydroxyeicosapentaenoic acid inhibits the reaction [[Silver Compounds results in increased susceptibility to [Dietary Fats co-treated with Cholesterol, Dietary]] which results in increased expression of IL6 mRNA] (PMID 34601004)
- 18(R)-hydroxyeicosapentaenoic acid inhibits the reaction [[Silver Compounds results in increased susceptibility to [Dietary Fats co-treated with Cholesterol, Dietary]] which results in increased expression of IL6 protein] (PMID 34601004)

Effects on cell and tissue processes:
- 18(R)-hydroxyeicosapentaenoic acid inhibits the reaction [[[Dietary Fats co-treated with Cholesterol, Dietary] results in increased susceptibility to Silver Compounds] which results in increased unsaturated fatty acid metabolic process], in Lung (PMID 34601004)
- 18(R)-hydroxyeicosapentaenoic acid inhibits the reaction [[[[Dietary Fats co-treated with Cholesterol, Dietary] results in increased susceptibility to Silver Compounds] which results in increased unsaturated fatty acid metabolic process] which results in decreased abundance of 14-hydroxydocosahexaenoic acid], in Lung (PMID 34601004)
- 18(R)-hydroxyeicosapentaenoic acid promotes the reaction [[[Dietary Fats co-treated with Cholesterol, Dietary] results in increased susceptibility to Silver Compounds] which results in increased unsaturated fatty acid metabolic process], in Lung (PMID 34601004)
- 18(R)-hydroxyeicosapentaenoic acid promotes the reaction [[[[Dietary Fats co-treated with Cholesterol, Dietary] results in increased susceptibility to Silver Compounds] which results in increased unsaturated fatty acid metabolic process] which results in decreased abundance of 7,14-dihydroxydocosa-4,8,10,12,16,19-hexaenoic acid], in Lung (PMID 34601004)
- [18(R)-hydroxyeicosapentaenoic acid results in increased susceptibility to [Dietary Fats co-treated with Cholesterol, Dietary]] which results in increased unsaturated fatty acid metabolic process, in Lung (PMID 34601004)
- [[18(R)-hydroxyeicosapentaenoic acid results in increased susceptibility to [Dietary Fats co-treated with Cholesterol, Dietary]] which results in increased unsaturated fatty acid metabolic process] which results in increased abundance of Eicosapentaenoic Acid, in Lung (PMID 34601004)
- [18(R)-hydroxyeicosapentaenoic acid results in increased susceptibility to Silver Compounds] which results in increased unsaturated fatty acid metabolic process, in Lung (PMID 34601004)
- [[18(R)-hydroxyeicosapentaenoic acid results in increased susceptibility to Silver Compounds] which results in increased unsaturated fatty acid metabolic process] which results in decreased abundance of Docosahexaenoic Acids, in Lung (PMID 34601004)
- [[18(R)-hydroxyeicosapentaenoic acid results in increased susceptibility to Silver Compounds] which results in increased unsaturated fatty acid metabolic process] which results in decreased abundance of Eicosapentaenoic Acid, in Lung (PMID 34601004)
- [Silver Compounds results in increased susceptibility to 18(R)-hydroxyeicosapentaenoic acid] which results in increased unsaturated fatty acid metabolic process, in Lung (PMID 34601004)
- [[Silver Compounds results in increased susceptibility to 18(R)-hydroxyeicosapentaenoic acid] which results in increased unsaturated fatty acid metabolic process] which results in decreased abundance of Arachidonic Acid, in Lung (PMID 34601004)
- [[Silver Compounds results in increased susceptibility to 18(R)-hydroxyeicosapentaenoic acid] which results in increased unsaturated fatty acid metabolic process] which results in decreased abundance of Docosahexaenoic Acids, in Lung (PMID 34601004)
